hsa-miR-4323
Homo sapiens, miRTarBase

Content: experimentally tested microRNA to target interactions; genes are those of the organism named

Weak evidence from CLASH, PMID 23622248 (1):
NOL11

Weak evidence from HITS-CLIP, PMID 19536157 (5):
- PEA15 (proliferation and apoptosis adaptor protein 15)
- PXDC1 (PX domain containing 1)
- SLC2A8 (solute carrier family 2 member 8)
- VTA1 (vesicle trafficking 1)
- WIPF2 (WAS/WASL interacting protein family member 2)

Weak evidence from HITS-CLIP, PMID 23313552 (6):
- ABHD14A-ACY1 (ABHD14A-ACY1 readthrough)
- ACY1 (aminoacylase 1)
- MSL2 (MSL complex subunit 2)
- PARP2 (poly(ADP-ribose) polymerase 2)
- RIMKLB (ribosomal modification protein rimK like family member B)
- SCAI (suppressor of cancer cell invasion)

Weak evidence from HITS-CLIP, PMID 23824327 (6):
- ARAP1 (ArfGAP with RhoGAP domain, ankyrin repeat and PH domain 1)
- MTG1 (mitochondrial ribosome associated GTPase 1)
- NEXMIF (neurite extension and migration factor)
- PKHD1 (PKHD1 ciliary IPT domain containing fibrocystin/polyductin)
- SIRPA (signal regulatory protein alpha)
- TRIM44 (TRIM family member 44)

Weak evidence from HITS-CLIP, PMID 27418678 (1):
- BOD1 (biorientation of chromosomes in cell division 1)

Weak evidence from HITS-CLIP, PMID 28735896 (1):
- TEX22 (testis expressed 22)

Weak evidence from PAR-CLIP, PMID 20371350 (10):
- ARPP19 (cAMP regulated phosphoprotein 19)
- ATG2A (autophagy related 2A)
- CPSF6 (cleavage and polyadenylation specific factor 6)
- NDUFA7 (NADH:ubiquinone oxidoreductase subunit A7)
- PARP16 (poly(ADP-ribose) polymerase family member 16)
- PTP4A1 (protein tyrosine phosphatase 4A1)
- REST (RE1 silencing transcription factor)
- RFC5 (replication factor C subunit 5)
- RPL7L1 (ribosomal protein L7 like 1)
- TSC22D4 (TSC22 domain family member 4)

Weak evidence from PAR-CLIP, PMID 21572407 (4):
PTPDC1, SART3, TVP23B, TVP23C

Weak evidence from PAR-CLIP, PMID 22012620 (12):
SLC66A2, TSLP, BCL2L2, PER1, GALNT11, TIMMDC1, CMSS1, PRMT7, PABPN1L, MPDU1, TMEM86A, TMEM184B

Weak evidence from PAR-CLIP, PMID 22291592 (1):
- ANKRD65 (ankyrin repeat domain 65)

Weak evidence from PAR-CLIP, PMID 23446348 (5):
- ABCC5 (ATP binding cassette subfamily C member 5)
- PHB2 (prohibitin 2)
- SMC1A (structural maintenance of chromosomes 1A)
- STMN1 (stathmin 1)
- YWHAZ (tyrosine 3-monooxygenase/tryptophan 5-monooxygenase activation protein zeta)

Weak evidence from PAR-CLIP, PMID 23592263 (9):
- CDC25A (cell division cycle 25A)
- ELAVL3 (ELAV like RNA binding protein 3)
- PKNOX2 (PBX/knotted 1 homeobox 2)
- PPP1R37 (protein phosphatase 1 regulatory subunit 37)
- RTKN (rhotekin)
- SEC14L3 (SEC14 like lipid binding 3)
- STARD7 (StAR related lipid transfer domain containing 7)
- TJP3 (tight junction protein 3)
- ZBTB7A (zinc finger and BTB domain containing 7A)

Weak evidence from PAR-CLIP, PMID 23708386 (2):
RELT, ZNF662

Weak evidence from PAR-CLIP, PMID 24398324 (3):
ABCF2 AGRN SLC2A1

Weak evidence from PAR-CLIP, PMID 26701625 (11):
- CD276 (CD276 molecule)
- CS (citrate synthase)
- EIF4EBP2 (eukaryotic translation initiation factor 4E binding protein 2)
- NCAPH (non-SMC condensin I complex subunit H)
- QSOX1 (quiescin sulfhydryl oxidase 1)
- HMGA1 (high mobility group AT-hook 1)
- TAP2 (transporter 2, ATP binding cassette subfamily B member)
- H3-3B (H3.3 histone B)
- ARGLU1 (arginine and glutamate rich 1)
- NRGN (neurogranin)
- RANGAP1 (Ran GTPase activating protein 1)

Weak evidence from PAR-CLIP, PMID 27292025 (5):
FEM1A, GATA6, NPC1L1, STK26, TERT
